# Omeprazole sodium injection (JAN)
KEGG drug D05261
Also called: Omeprazole sodium hydrate; Omepral (TN)

## Properties
* Formula: C17H18N3O3S. Na. H2O
* Exact mass: 385.1072
* Mol weight: 385.4132

## Efficacy
* Antisecretory (gastric acid), Anti-ulcerative, Proton pump inhibitor

## Targets
* ATP4

## Pathways of the targets
* Collecting duct acid secretion (hsa04966)
* Gastric acid secretion (hsa04971)

## Metabolism
* Enzyme: CYP2C19; CYP3A4

## Interactions
* Genomic biomarker: CYP2C19
* CYP induction: CYP1A2
* CYP inhibition: CYP2C19
* Drug interaction

## Class
* Gastrointestinal agent
* DG01975  Agents for peptic ulcer
* DG01646  Proton pump inhibitor (PPI)
* Metabolizing enzyme substrate
* DG01639  CYP2C19 substrate
* DG01633  CYP3A/CYP3A4 substrate
* DG02913  CYP3A4 substrate

## Classification
* Anatomical Therapeutic Chemical (ATC) classification > A ALIMENTARY TRACT AND METABOLISM > A02 DRUGS FOR ACID RELATED DISORDERS > A02B DRUGS FOR PEPTIC ULCER AND GASTRO-OESOPHAGEAL REFLUX DISEASE (GORD) > A02BC Proton pump inhibitors > A02BC01 Omeprazole
* USP drug classification > Gastrointestinal Agents > Proton Pump Inhibitors > Omeprazole
* Therapeutic category of drugs in Japan > 2  Agents affecting individual organs > 23  Digestive organ agents > 232  Peptic ulcer agents > 2329  Others
* Drug groups > Gastrointestinal agent > DG01975  Agents for peptic ulcer > DG01646  Proton pump inhibitor (PPI) > DG00020  Omeprazole
* Drug groups > Metabolizing enzyme substrate > DG01639  CYP2C19 substrate > DG00020  Omeprazole
* Drug groups > Metabolizing enzyme substrate > DG01633  CYP3A/CYP3A4 substrate > DG02913  CYP3A4 substrate > DG00020  Omeprazole
* Drug classes > Gastrointestinal agent > DG01646  Proton pump inhibitor (PPI)
* Target-based classification of drugs > Enzymes > Hydrolases (EC3) > ATPase > ATP4
* New drug approvals in Japan [br08318.html] > Drugs with new active ingredients
* Drug metabolizing enzymes and transporters [br08309.html] > Drug metabolizing enzymes

## Comment
* Benzimidazole derivative
* Therapeutic category: 2329
* ATC code: A02BC01
* Chemical structure group: DG00020
* Product (DG00020): D00455<JP/US> D05261<JP> D05259<US>

## Cross-references
* PubChem: 17398263
* LigandBox: D05261
